EC 1.14.14.18: heme oxygenase (biliverdin-producing) (BRENDA) (part 9 of 12)
Reaction: protoheme + 3 [reduced NADPH-hemoprotein reductase] + 3 O2 = Biliverdin + Fe2+ + CO + 3 [oxidized NADPH-hemoprotein reductase] + 3 H2O

Protein in Mus musculus: studied in [Han 2005, McDaid 2005, Hirai 2007, Chen-Roetling 2008, Lin 2007, Nakao 2008, Hu 2009, Piantadosi 2011, Fei 2012, Dorresteijn 2015, Biswas 2014, Akram 2015]; Hmox1 (P14901) [Pae 2008, Kim 2008, Sawle 2008, Kim 2007b, Naidu 2008, Chen 2007c, Hsieh 2008]; Hmox1 (P14901) (female BALB/c and C57Bl/6 mice) [Nowis 2008]; Hmox2 (O70252), Hmox1 (P14901) (Hmox2 (O70252): constitutive isozyme HO-2; Hmox1 (P14901): isozyme HO-1, an inducible heat-shock protein) [Kinobe 2008]; Hmox1 (P14901) (male BALB/c mice) [Gong 2008]; Hmox1 (P14901) (C3H/HeN mice) [Sass 2008]; Hmox1 (P14901) (C57BL/6 mice) [Mashreghi 2008, Park 2008]; Hmox1 (P14901) (retired Swiss-Webster breeder mice) [Chen 2007b]; inducible HO-1 isozyme and constitutive HO-2 isozyme [Mores 2008]; Hmox1 (P14901) (ICR, CD-1, mice) [Li 2008b]; fetal B6129 mice [Chen-Roetling 2009]
Natural substrates and products in Mus musculus: heme + AH2 + O2 -> biliverdin + Fe2+ + CO + A + H2O (the enzyme shows anti-inflammatory activity, HO-1 expression is induced via the ERK1/2 activation pathway) [Pae 2008]; heme + AH2 + O2 -> biliverdin + Fe2+ + CO + A + H2O (the enzyme has anti-inflammatory activity and is involved in mediation of curcumin's inhibitory effect on inducible NO synthase expression and NO production. Treatment with HO inhibitor abolishes the inhibitory effect of curcumin on lipopolysaccharide-induced NF-kappaB activation, overview) [Kim 2008]; heme + AH2 + O2 -> biliverdin + Fe2+ + CO + A + H2O (HO-1 participates in the degradation of heme, the enzyme is involved in tumor development) [Nowis 2008]; overexpression of HO-1 in B16F10 cells confers resistance to cisplatin treatment, overview [Nowis 2008]; heme + AH2 + O2 -> biliverdin + Fe2+ + CO + A + H2O (the enzyme catalyzes the first and rate-limiting step in the oxidative heme breakdown, physiological role of isozyme HO-1 and its reaction products, detailed overview) [Kinobe 2008]; heme + AH2 + O2 -> biliverdin + Fe2+ + CO + A + H2O (the enzyme catalyzes the first and rate-limiting step in the oxidative heme breakdown, physiological role of isozyme HO-2 and its reaction products, detailed overview) [Kinobe 2008]; heme + AH2 + O2 -> biliverdin + Fe2+ + CO + A + H2O (HO-1 is an antioxidant and cytoprotective enzyme. Methoxychalcones, especially 5-methoxychalcone, 3,4,5-trimethoxychalcone, and 3,4,5,3',4',5'-hexamethoxychalcone, induce the enzyme expression and activity in macrophages without causing cytotoxicity, they also cause anti-inflamatory affects, overview) [Sawle 2008]; hemoglobin neurotoxicity is attenuated by inhibitors of the protein kinase CK2 and protein kinase C independent of heme oxygenase activity [Chen-Roetling 2008]; heme + AH2 + O2 -> biliverdin + Fe2+ + CO + A + H2O (heme oxygenase-1 upregulation significantly inhibits TNF-alpha and Hmgb1 releasing and attenuates lipopolysaccharide-induced acute lung injury in mice, overview) [Gong 2008]; heme + AH2 + O2 -> biliverdin + Fe2+ + CO + A + H2O (endogenous HO-1 shows anti-apoptotic activity, and is overexpressed in various cancer diseases and might contribute to cancer progression) [Sass 2008]; inhibition of heme oxygenase 1 expression by small interfering RNA decreases orthotopic tumor growth in livers of mice. Downmodulation of HO-1 by siRNA resulted in increased cellular damage and apoptosis, reduced proliferation, reduced growth of orthotopic hepatocellular carcinoma and reduced angiogenesis, mechanism, overview [Sass 2008]
Natural substrates and products in Mus musculus: heme + AH2 + O2 -> biliverdin + Fe2+ + CO + A + H2O (HO-1 is the rate-limiting enzyme in heme degradation) [Lin 2007]; heme + AH2 + O2 -> biliverdin + Fe2+ + CO + A + H2O [Kim 2007b, Chen 2007b]; the anti-inflammatory activity of Phellinus linteus is mediated through the PKCdelta/Nrf2/ARE signaling to up-regulation of heme oxygenase-1 [Kim 2007b]; heme + AH2 + O2 -> biliverdin + Fe2+ + CO + A + H2O (HO-1 shows anti-inflammatory properties) [Mashreghi 2008]; LPS-induced maturation of dendritic cells is dependent on STAT3 phosphorylation and independent of HO-1 activity, overview [Mashreghi 2008]; heme + AH2 + O2 -> biliverdin + Fe2+ + CO + A + H2O (HO-1 catalyzes the rate-limiting step of heme degradation and plays an important anti-inflammatory role via its enzymatic products carbon monoxide and biliverdin) [Naidu 2008]; PMA-dependent activation of HO-1 is mediated via a nonclassical NF-kappaB pathway that is independent of IKK2 activity [Naidu 2008]; heme + AH2 + O2 -> biliverdin + Fe2+ + CO + A + H2O (HO-1 shows anti-inflammatory effect, inhibition of HO-1 or scavenging of CO significantly reverses the inhibition of LPS-stimulated nitrite accumulation by tanshinone IIA, overview) [Chen 2007c]; heme + AH2 + O2 -> biliverdin + Fe2+ + CO + A + H2O (HO-1 gene is a glia-expressing wound-responsive gene, HO-1 gene expression associated with traumatic brain injury involving the toll-like receptor 2, overview) [Park 2008]; heme + AH2 + O2 -> biliverdin + Fe2+ + CO + A + H2O (HO is a microsomal enzyme and catalyzes the oxidation of the alpha-meso-carbon bridge of heme moieties resulting in the generation of ferrous iron, carbon monoxide and biliverdin. HO-1 is inducible and plays a main role in the cellular oxidant/antioxidant balance, whereas HO-2 is constitutive and involved in the physiologicalmetabolism of heme) [Mores 2008]; heme + AH2 + O2 -> biliverdin + Fe2+ + CO + A + H2O (HO-1 is an inducible enzyme that catalyzes the rate-limiting step in the degradation of heme to biliverdin, CO and iron) [Li 2008b]; heme + AH2 + O2 -> biliverdin + Fe2+ + CO + A + H2O (statin-induced heme oxygenase-1 increases NF-kappaB activation and oxygen radical production in cultured neuronal cells exposed to lipopolysaccharide, overview) [Hsieh 2008]; protoheme + [reduced NADPH-hemoprotein reductase] + O2 -> biliverdin + Fe2+ + CO + [oxidized NADPH-hemoprotein reductase] + H2O [Fei 2012, Akram 2015]
Substrates and products in Mus musculus: heme + electron donor + O2 -> biliverdin + Fe2+ + CO + oxidized eletron donor + H2O [Hirai 2007, Hu 2009]; heme + AH2 + O2 -> biliverdin + Fe2+ + CO + A + H2O [Pae 2008, Kim 2008, Nowis 2008, Kinobe 2008, Sawle 2008, Gong 2008, Sass 2008, Lin 2007, Mashreghi 2008, Naidu 2008, Chen 2007c, Park 2008, Mores 2008, Li 2008b, Hsieh 2008]; heme + electron donor + O2 -> biliverdin + Fe2+ + CO + oxidized electron donor + H2O [Nakao 2008]
Cofactors in Mus musculus: heme [Nakao 2008, Hu 2009]
Metals and ions in Mus musculus: Mg2+ [Sawle 2008]; Fe2+ [Nakao 2008]
Activators (+) in Mus musculus: gamma-irradition of 0.5 Gy/min dose power causes a significant increase of activity [Han 2005]; cobalt protoporphyrin IX (1 mg/kg, 5.9fold increase of activity) [Hirai 2007]; tranilast, i.e. N-[3',4'-dimethoxycinnamonyl] anthranilic acid, an orally active anti-allergic drug, tranilast induces heme oxygenase-1 expression through the extracellular signal-regulated kinase-1/2 pathway in RAW264.7 macrophages. Effects of tranilast on LPS-induced PGE2, NO, TNF-alpha, and IL-1beta production are partially reversed by the HO-1 inhibitor tin protoporphyrin, overview. UO126 significantly inhibits tranilast-induced HO-1 expression, but neither SB203580 nor SP600125 have a significant effect on HO-1 expression by tranilast [Pae 2008]; at low concentrations curcumin induces the expression of HO-1 in RAW264.7 macrophages [Kim 2008]; methoxychalcones, especially 5-methoxychalcone, 3,4,5-trimethoxychalcone, and 3,4,5,3',4',5'-hexamethoxychalcone, induce the enzyme expression and activity in macrophages, overview, increase in heme oxygenase activity and HO-1 protein expression mediated by CH25 is significantly attenuated by the presence of an inhibitor of PI3K LY2940002, as well as by the addition of the glutathione precursor NAC [Sawle 2008]; cobalt protoporphyrin, CoPPIX, induces HO-1 [Gong 2008]; the PKCdelta/Nrf2/ARE signaling up-regulates heme oxygenase-1 [Kim 2007b]; cobalt protoporphyrin, CoPPIX, induces the enzyme, molecular mechanism, overview, CoPPIX inhibits STAT3 phosphorylation and the LPS-mediated maturation of bone marrow-derived dendritic cells independently of HO-1 [Mashreghi 2008]; the HO-1 gene is transcriptionally induced by the phorbol ester PMA in cell cultures of monocytic cells with a regulatory pattern that is different from that of LPS-dependent HO-1 induction in these cells, overview, the upregulation is abrogated in embryonic fibroblasts from p65-/- mice, antioxidant N-acetylcysteine and inhibitors of p38 MAPK or serine/threonine kinase CK2 also block the upregulating effect of PMA, thus induction of HO-1 gene expression by PMA is regulated via an IkappaB kinase-independent, atypical NFkappaB pathway that is mediated via the activation of p38 MAPK and CK2, overview, PMA-dependent HO-1 gene activation requires IkappaBalpha, but notIKK2 [Naidu 2008]; striatal blood injection increases HO activity, and oxidative stress induces the enzyme, overview [Chen 2007b]; tanshinone IIA from Salvia miltiorrhiza induces heme oxygenase-1 expression via intracellular production of reactive oxygen species, and inhibits lipopolysaccharide-induced nitric oxide expression in RAW 264.7 cells. Inhibition of HO-1 or scavenging of CO significantly reverses the inhibition of LPS-stimulated nitrite accumulation by tanshinone IIA, signaling pathways, overview. Activation of PI 3-K and ERK signaling pathways are required for tanshinone-induction of HO-1 protein expression in RAW 264.7 macrophages [Chen 2007c]
Activators (+) in Mus musculus: the toll-like receptor 2 is involved in HO-1 induction in glial cells, 34fold induction of HO-1 by stab-wound injury in wild-type mice, overview [Park 2008]; dexamethasone does not modify HO-2 activity [Mores 2008]; hemin is an inducer of HO-1, additive effect of hemin with dexamethasone, overview [Mores 2008]; lipopolysaccharide, from Escherichia coli, serotype 0127:B8, upregulates the expression of HO-1 in adult and fetal mouse liver, maternal LPS exposure results in oxidative stress in fetuses, which may contribute to LPS-induced developmental toxicity, LPS-induced upregulation of HO-1 is blocked by alpha-phenyl-N-t-butylnitrone, PBN, a free radical spin trapping agent, overview [Li 2008b]; simvastatin induces the enzyme in neurons, HO-1 upregulation is significantly associated with increased nuclear factor kappa B activation, manifested as IkappaBalpha phosphorylation and p65 nuclear translocation, as well as increased production of superoxides, inhibition of the effects by zinc protoporphyrin [Hsieh 2008]; brazilin (main constituent of Caesalpinia sappan, induces HO-1 expression in a concentration-dependent manner at 0.01-0.3 mM at the level of protein synthesis, thus without affecting mRNA transcription of HO-1) [Hu 2009]; heme [Hu 2009]
Inhibitors (-) in Mus musculus: zinc protoporphyrin IX (0.005 mg/kg, 82% inhibition) [Hirai 2007]; zinc protoporphyrin IX (Zn(II)PPIX, a selective HO-1 inhibitor, Zn(II)PPIX exerts dose-dependent antitumor effects and shows retardation of tumor growth) [Nowis 2008]; imidazole-based inhibitor derivatives, overview; imidazole-based inhibitor derivatives, overview [Kinobe 2008]; no inhibition by phosphatidylinositol 3-kinase inhibitors LY294002 and LY303511, by 4,5,6,7-tetrabromobenzotriazole, 2-dimethyl-amino-4,5,6,7-tetrabromo-1H-benzimidazole, and by the PKC inhibitor GF109203X [Chen-Roetling 2008]; zinc-protoporphyrin (ZnPPIX) [Gong 2008]; Sn-protoporphyrin [Chen 2007c]; dexamethasone does not modify HO-2 activity [Mores 2008]; zinc protoporphyrin [Hsieh 2008, Fei 2012]; Zn(II) protoporphyrin IX (mitigates brazilin-induced activity of HO-1 and inhibition of NO, PEG2, TNF-alpha and IL-1beta production in lipopolysaccharide-stimulated RAW264.7 macrophages) [Hu 2009]; FR180204 (ERK inhibitor, reduces baseline culture HO activity, without altering the activity of recombinant HO-1 or HO-2) [Chen-Roetling 2009]; SL327 (MEK inhibitor, reduces baseline culture HO activity, without altering the activity of recombinant HO-1 or HO-2) [Chen-Roetling 2009]; U0126 (MEK inhibitor, reduces baseline culture HO activity, without altering the activity of recombinant HO-1 or HO-2) [Chen-Roetling 2009]; zinc protoporphyrin IX (activity of both recombinant isoenzymes HO-1 and HO-2 is strongly inhibited) [Chen-Roetling 2009]
Function in Mus musculus: physiological function (mice lacking the HO-1 gene frequently die in utero, and the mice that survive to adulthood exhibit growth failure, anemia, chronic inflammation characterized by hepatosplenomegaly, leukocytosis, glomerulonephritis, and histological hepatoportal cellular infiltration. HO-1 serves to provide cytoprotection against oxidative stress and is necessary in mammals) [Nakao 2008]; in cells, Hmox1 or Nfe2l2 RNA silencing prevents IL-10 and IL-1Ra up-regulation, and HO-1 induction fails post-LPS in Nfe2l2-silenced cells and post-sepsis in Nfe2l2-/- mice [Piantadosi 2011]; physiological function (HO-1 together with dichloromethane induces interleukin-10 expression in liver. HO-1, acting through the Nfe2l2, i.e. Nrf2, transcription factor, links anti-inflammatory cytokine expression to activation of mitochondrial biogenesis. HO1 induction after LPS stimulates anti-inflammatory interleukin-10 and interleukin-1 receptor antagonist expression in mouse liver, human HepG2 cells, and mouse J774.1 macrophages but blunted tumor necrosis factor-alpha expression) [Piantadosi 2011]; physiological function (the enzyme exhibits protective effects on cecal ligation and puncture-induced acute lung injury via regulating cell surface thrombomodulin and activated protein C expression and modulating blood coagulation) [Fei 2012]; metabolism (isoform HO-1 modulates the function of transcriptional factor Nuclear factor erythroid 2-related factor 2 (Nrf2). In oxidative stress, nuclear isoform HO-1 interacts with Nrf2 and stabilizes it from glycogen synthase kinase 3beta-mediated phosphorylation coupled with ubiquitin-proteasomal degradation, thereby prolonging its accumulation in the nucleus) [Biswas 2014]
Expression in Mus musculus: down-regulated (HO-1 induction after hemoglobin treatment is decreased by about half by MEK inhibitors U0126 and SL327, and is completely prevented by the direct ERK inhibitor FR180204) [Chen-Roetling 2009]; up-regulated (HO-1 induction by hemoglobin. In cultures treated with hemoglobin plus dimethylsulfoxide vehicle for 4 h, which is a time point prior to the onset of neuronal lysis, HO-1 expression is increased 2.2fold over control cultures treated with vehicle only) [Chen-Roetling 2009]; up-regulated (HO-1 is induced by inflammation associated both with an anti-inflammatory response and with mitochondrial biogenesis) [Piantadosi 2011]; up-regulated (pretreatment with hemin causes up-regulation of enzyme expression) [Fei 2012]; up-regulated (lipopolysaccharide upregulates isoform HO-1 in in primary murine macrophages) [Dorresteijn 2015]; up-regulated (isoform HO-1 is induced by oxidative stress and cancer) [Biswas 2014]; up-regulated (cell treatment with Salvia plebeia methanolic extract significantly induces the expression of hemeoxygenase-1) [Akram 2015]
Localisation in Mus musculus: nucleus (in response to different stimuli, e.g. hypoxia by 3% oxygen or incubation with hemin or heme-hemopexin, HO-1 can migrate to the nucleus. Nuclear translocation is associated with truncation of the C-terminus of HO-1) [Lin 2007]; smooth endoplasmic reticulum (full-length HO-1 is an integral membrane protein) [Lin 2007]; mitochondrion [Chen 2007c, Piantadosi 2011]; microsome [Park 2008, Mores 2008]; nucleus [Biswas 2014]
Source tissue in Mus musculus: brain [Han 2005, Chen 2007b, Park 2008]; liver [Han 2005, Sass 2008, Li 2008b, Piantadosi 2011]; lung [Han 2005, Gong 2008, Fei 2012]; spleen [McDaid 2005]; lung cancer cell [Hirai 2007]; macrophage [Pae 2008, Kim 2008, Sawle 2008, Kim 2007b, Chen 2007c, Dorresteijn 2015]; RAW-264.7 cell [Pae 2008, Kim 2008, Sawle 2008, Kim 2007b, Naidu 2008, Chen 2007c, Hu 2009, Akram 2015]; B16-F10 cell [Nowis 2008]; breast adenocarcinoma cell [Nowis 2008]; cavernous artery [Nowis 2008]; Colon-26 cell [Nowis 2008]; colonic adenocarcinoma cell [Nowis 2008]; EMT-6 cell [Nowis 2008]; melanoma cell [Nowis 2008]; germ cell [Kinobe 2008]; leukocyte [Kinobe 2008]; liver (high activity) [Kinobe 2008]; neuron [Kinobe 2008, Chen-Roetling 2008, Hsieh 2008, Chen-Roetling 2009]; spleen (high activity) [Kinobe 2008]; cerebral cortex [Chen-Roetling 2008]; hepatocyte [Sass 2008]; hepatoma cell (overexpression of HO-1) [Sass 2008]; fibroblast [Lin 2007]; NIH-3T3 cell [Lin 2007]; bone marrow [Mashreghi 2008]; dendritic cell (bone marrow-derived, mature and immature) [Mashreghi 2008]; monocyte [Naidu 2008]; corpus striatum [Chen 2007b]; glial cell [Chen 2007b, Park 2008]; GT1-7 cell [Mores 2008]; hypothalamus (immortalized hypothalamic neurons GT1-7) [Mores 2008]; neuron (immortalized hypothalamic neurons GT1-7) [Mores 2008]; Neuro-2a cell [Hsieh 2008]; glial cell line [Chen-Roetling 2009]; LNCaP cell [Biswas 2014]; MEF cell [Biswas 2014]
Variants in Mus musculus: knock-down of HO-1 expression by siRNA expression, overexpression of HO-1 in B16F10 cells confers resistance to cisplatin treatment, overview [Nowis 2008]; construction of deletion and/or disruption mutants of HO-1, phenotypes, overview [Kinobe 2008]; construction of deletion and/or disruption mutants of HO-2, phenotypes, overview [Kinobe 2008]; inhibition of HO-1 expression by small interfering RNA decreases cellular survival and apoptosis in the mouse hepatoma cell lines Hepa129 and Hepa1-6, and orthotopic tumor growth in immune-competent C3H/HeN mice, mechanism. But application of siHO1 does not induce liver or kidney damage in mice, overview [Sass 2008]; HO-1 knock down by siRNA [Mashreghi 2008]; HO-1 expression is reduced in toll-like receptor 2 TLR2-knockout mice after stab-wound injury, overview [Park 2008]; RNA interference with HO-1 siRNA reduces the expression of HO-1 transcripts and protein as well as oxygen radical production [Hsieh 2008]
Subunits in Mus musculus: x * 28000, isoform HO-1, SDS-PAGE [Biswas 2014]
Molecular weight in Mus musculus: 28000 Da (x * 28000, isoform HO-1, SDS-PAGE) [Biswas 2014]
pH optimum in Mus musculus: 7.4 (assay at) [Pae 2008, Sawle 2008, Chen 2007b, Mores 2008]
Temperature optimum in Mus musculus: 37 °C (assay at) [Pae 2008, Sawle 2008, Gong 2008, Chen 2007b]
Cloning in Mus musculus: overexpression of HO-1 in B16F10 melanoma cells [Nowis 2008]; sense and antisense constructs, expression analysis in dendritic cells of different maturation levels, cobalt protoporphyrin leads to overexpression of HO-1, molecular mechanism, overview [Mashreghi 2008]; expression of the kappaB element of the proximal rat HO-1 gene promoter region, -284 to -275, a nuclear target for the NF-kappaB subunit p65/RelA, expression in in RAW264.7 monocytes fused to the luciferase gene. HO-1 promoter activity is induced by p65, an NF-kappaB subunit, which is also termed RelA, and which is a member of the Rel family of proteins and is activated in response to a variety of stimuli [Naidu 2008]; expression analysis [Hsieh 2008]; expressed in Escherichia coli BL21 cells [Biswas 2014]
Application in Mus musculus: analysis (glial HO-1 expression might be an early marker of non-hemorrhagic cell injury in the striatum, time course of induction, overview) [Chen 2007b]; medicine (reduction in HO activity may contribute to the protective effect of MEK and ERK inhibitors against heme-mediated neuronal injury) [Chen-Roetling 2009]
Names used in Mus musculus: HO-1 [Han 2005, McDaid 2005, Hirai 2007, Pae 2008, Kim 2008, Nowis 2008, Kinobe 2008, Sawle 2008, Gong 2008, Sass 2008, Lin 2007, Kim 2007b, Mashreghi 2008, Naidu 2008, Chen 2007b, Chen 2007c, Park 2008, Mores 2008, Li 2008b, Hsieh 2008, Nakao 2008, Hu 2009, Chen-Roetling 2009, Piantadosi 2011, Fei 2012]; HO-1 [Dorresteijn 2015, Biswas 2014, Akram 2015]; HSP32 [Han 2005]; heme oxygenase-1 [McDaid 2005, Hirai 2007, Pae 2008, Kim 2008, Nowis 2008, Sawle 2008, Gong 2008, Sass 2008, Lin 2007, Kim 2007b, Naidu 2008, Chen 2007b, Chen 2007c, Park 2008, Mores 2008, Li 2008b, Hsieh 2008, Nakao 2008, Hu 2009, Piantadosi 2011, Fei 2012, Dorresteijn 2015, Biswas 2014, Akram 2015]; HO-2 [Kinobe 2008, Mores 2008, Chen-Roetling 2009]; heme oxygenase 1 [Mashreghi 2008]; heme oxygenase-2 [Mores 2008]; heme oxygenase [Chen-Roetling 2009]; Hmox1 [Piantadosi 2011]

Protein in Bos taurus: studied in [Schacter 1978, Yoshinaga 1990, Yoshinaga 1982a, Kutty 1987, Yoshinaga 1982b]; HMOX1 (Q5E9F2) [Mingone 2008, Egea 2007]
Natural substrates and products in Bos taurus: heme + 2 NADPH + 2 H+ + 2 O2 -> biliverdin + Fe2+ + CO + 2 NADP+ + H2O (involved in heme metabolism) [Schacter 1978]; heme + 2 NADH + 2 H+ + 2 O2 -> biliverdin + Fe2+ + CO + 2 NAD+ + H2O (NADH-dependent heme degradation system may have a biological role in regulating the concentration of respiratory hemoproteins and the disposition of the aberrant forms of the mitochondrial hemoproteins) [Kutty 1987]; heme + AH2 + O2 -> biliverdin + Fe2+ + CO + A + H2O (induction of HO-1 leads to a reduction of superoxide and increases levels of spermine-NoNoate, HO-1 is involved in artery vascular relaxation, overview) [Mingone 2008]; heme + AH2 + O2 -> biliverdin + Fe2+ + CO + A + H2O (HO-1 is a critical cell defence enzyme against oxidative stress, HO-1 participates in the protective effect afforded by neuronal nicotinic acetylcholine receptors, nAChR, activation, which activates the neuroprotective signaling cascade, overview) [Egea 2007]
Substrates and products in Bos taurus: heme + electron donor + O2 -> biliverdin + Fe2+ + CO + oxidized eletron donor + H2O (iron-protoporphyrin IX is the most active substrate, lower activity with: iron-mesoporphyrin IX, iron-deuteroheme IX, iron-coproheme I, alpha and beta chain of hemoglobin, poor substrates: oxyhemoglobin, carboxyhemoglobin, myoglobin) [Schacter 1978]; heme + electron donor + O2 -> biliverdin + Fe2+ + CO + oxidized eletron donor + H2O (porphyrins without chelated iron and metalloporphyrins other than iron porphyrins are not oxidized) [Schacter 1978]; methemoglobin + electron donor + O2 -> ? [Schacter 1978]; alpha-meso-oxyprotoheme IX + [reduced NADPH-hemoprotein reductase] + O2 <=> ? [Yoshinaga 1990]; heme + electron donor + O2 -> biliverdin + Fe2+ + CO + oxidized eletron donor + H2O (alpha-meso-oxyprotoheme is an intermediate of heme degradation that is converted stereospecifically into biliverdin IXa via verdoheme IXa) [Yoshinaga 1990]; heme + electron donor + O2 -> biliverdin + Fe2+ + CO + oxidized eletron donor + H2O (electron donor NADPH) [Yoshinaga 1990, Yoshinaga 1982a, Kutty 1987]; heme + 2 NADPH + 2 H+ + 2 O2 -> biliverdin + Fe2+ + CO + 2 NADP+ + H2O [Yoshinaga 1982a]; heme + electron donor + O2 -> biliverdin + Fe2+ + CO + oxidized eletron donor + H2O (NADH can replace NADPH at concentrations higher than 5 mM in vitro, NADH is unlikely to be an electron donor in vivo) [Yoshinaga 1982a]; heme + electron donor + O2 -> biliverdin + Fe2+ + CO + oxidized eletron donor + H2O (electron donor NADH) [Kutty 1987]; heme + electron donor + O2 -> biliverdin + Fe2+ + CO + oxidized eletron donor + H2O (NADH-dependent heme-degradation activity, 16% of NADH activity with 0.5 mM NADPH) [Kutty 1987]; heme + electron donor + O2 -> biliverdin + Fe2+ + CO + oxidized eletron donor + H2O (cytochrome c and myoglobin are not oxidized) [Kutty 1987]; heme + electron donor + O2 -> biliverdin + Fe2+ + CO + oxidized eletron donor + H2O (enzyme catalyzes oxidative cleavage of both heme b and heme c) [Yoshinaga 1982b]; heme c + NADPH + H+ + O2 <=> biliverdin c + Fe2+ + CO + NAD+ + H2O [Yoshinaga 1982b]; heme + AH2 + O2 -> biliverdin + Fe2+ + CO + A + H2O [Mingone 2008, Egea 2007]; screening for heme proteins with heme oxygenase activity after de novo synthesis of the heme proteins on a membrane-coupled template, overview [Egea 2007]
Cofactors in Bos taurus: NADPH (0.5 mM, 16% as effective as NADH) [Kutty 1987]
Metals and ions in Bos taurus: CoCl2 (activates) [Mingone 2008]
Activators (+) in Bos taurus: Co protoporphyrin IX (activates and induces HO-1) [Mingone 2008]; Co-protoporphyrin [Egea 2007]; HO-1 is induced by epibatidine via neuronal nicotinic acetylcholine receptors and ERK1/2 in the neuroprotective signaling cascade, overview [Egea 2007]
Inhibitors (-) in Bos taurus: 1,10-phenanthroline (weak) [Schacter 1978]; 2,2'-dipyridyl (weak) [Schacter 1978]; 4-hydroxymercuribenzoate [Schacter 1978]; CO (strong inhibition) [Schacter 1978]; Co2+ (0.4 mM, significant inhibition) [Schacter 1978]; Cu2+ (0.2 mM, significant inhibition) [Schacter 1978]; cysteine [Schacter 1978]; EDTA (weak) [Schacter 1978]; KCN (strong inhibition) [Schacter 1978]; NaN3 (strong inhibition) [Schacter 1978]; Porphyrins (beta, gamma and delta-oxyprotohaem IX) [Yoshinaga 1990]; Co-protoporphyrin [Yoshinaga 1982a]; Hg2+ (inhibition of NADPH-cytochrome c reductase or biliverdin reductase in reconstituted heme oxygenase system) [Yoshinaga 1982a]; Mn-protoporphyrin [Yoshinaga 1982a]; p-chloromercuribenzoate (inhibition of NADPH-cytochrome c reductase in reconstituted heme oxygenase system) [Yoshinaga 1982a]; Porphyrins (metalloporphyrins) [Yoshinaga 1982a]; Sn-protoporphyrin [Yoshinaga 1982a]; Zn-protoporphyrin [Yoshinaga 1982a]; Sn(IV) protoporphyrin IX dichloride (SnPP) [Egea 2007]
Ki in Bos taurus: 0.000033 mM for Sn-protoporphyrin [Yoshinaga 1982a]; 0.000082 mM for Co-protoporphyrin [Yoshinaga 1982a]; 0.00013 mM for Zn-protoporphyrin [Yoshinaga 1982a]
KM in Bos taurus: 0.0018 mM for protoheme IX [Yoshinaga 1990]; 0.0036 mM for alpha-meso-oxyprotoheme IX [Yoshinaga 1990]; 0.00093 mM for heme [Yoshinaga 1982a]; 0.023 mM for NADPH [Yoshinaga 1982a]; 0.0009 mM for heme b (spleen heme oxygenase) [Yoshinaga 1982b]; 0.029 mM for heme c (spleen heme oxygenase) [Yoshinaga 1982b]
kcat in Bos taurus: 0.0583 s-1 for heme [Yoshinaga 1982a]
Specific activity in Bos taurus: assay procedure [Schacter 1978]; 0.113 µmol/min/mg (spleen enzyme) [Yoshinaga 1982a]; 0.00046 µmol/min/mg (NADH-dependent heme degradation in heart mitochondria) [Kutty 1987]
Localisation in Bos taurus: microsome [Schacter 1978, Yoshinaga 1982a, Yoshinaga 1982b]; mitochondrion (77% activity in inner membrane, specifically associated with complex I, NADH: ubiquinone oxidoreductase) [Kutty 1987]; nucleus [Egea 2007]
Source tissue in Bos taurus: brain [Schacter 1978]; heart [Schacter 1978, Kutty 1987]; kidney [Schacter 1978]; liver [Schacter 1978, Yoshinaga 1982b]; lung [Schacter 1978]; macrophage (peritoneal, alveolar) [Schacter 1978]; marrow [Schacter 1978]; small intestine mucosa [Schacter 1978]; spleen [Schacter 1978, Yoshinaga 1990, Yoshinaga 1982a, Yoshinaga 1982b]; artery (pulmonary) [Mingone 2008]; endothelial cell [Mingone 2008]; adrenal medulla (chromaffin cells) [Egea 2007]; chromaffin cell (adrenal medulla) [Egea 2007]
Variants in Bos taurus: de novo synthesis of the heme proteins on a membrane-coupled template, and screening for heme proteins with heme oxygenase activity, overview [Egea 2007]
Subunits in Bos taurus: x * 31000, SDS-PAGE [Yoshinaga 1982a]
Molecular weight in Bos taurus: 31000 Da (x * 31000, SDS-PAGE) [Yoshinaga 1982a]
pH optimum in Bos taurus: 7.4 (assay at) [Mingone 2008]
Temperature optimum in Bos taurus: 37 °C (assay at) [Schacter 1978, Mingone 2008]
Thermal stability in Bos taurus: 4 °C (several hours) [Schacter 1978]; 90 °C (15 min, 95% loss of activity, crude extract) [Kutty 1987]
Stability in Bos taurus: 10-20% loss of activity upon thawing [Yoshinaga 1982a]
Storage in Bos taurus: 4°C, 20 mM potassium phosphate, pH 7.5, 0.2% Triton X-100, 20% glycerol, 2 d, 50% loss of activity [Yoshinaga 1982a]; liquid nitrogen, 6 months, no loss of activity [Yoshinaga 1982a]
Purification in Bos taurus: Triton X-100 + cholate, DEAE-cellulose, hydroxyapatite, Sepharose CL-6B, hydroxyapatite [Yoshinaga 1982a]
Names used in Bos taurus: heme oxygenase-1 [Mingone 2008, Egea 2007]; HO-1 [Mingone 2008, Egea 2007]

References:
[Schacter 1978] Schacter, B.A. Assay of microsomal heme oxygenase in liver and spleen (1978), Methods Enzymol., 52, 367-372.
[Yoshinaga 1990] Yoshinaga, T.; Sudo, Y.; Sano, S. Enzymic conversion of alpha-oxyprotohaem IX into biliverdin IX alpha by haem oxygenase (1990), Biochem. J., 270, 659-664.
[Yoshinaga 1982a] Yoshinaga, T.; Sassa, S.; Kappas, A. Purification and properties of bovine spleen heme oxygenase. Amino acid composition and sites of action of inhibitors of heme oxidation (1982), J. Biol. Chem., 257, 7778-7785.
[Kutty 1987] Kutty, R.K.; Maines, M.D. Characterization of an NADH-dependent haem-degrading system in ox heart mitochondria (1987), Biochem. J., 246, 467-474.
[Yoshinaga 1982b] Yoshinaga, T.; Sassa, S.; Kappas, A. The oxidative degradation of heme c by the microsomal heme oxygenase system (1982), J. Biol. Chem., 257, 7803-7807.
[Han 2005] Han, Y.; Platonov, A.G.; Akhalaia, M.I.a.; Akhalaia, M.Y.; Song, J.Y.; Ahn, J.Y.; Yun, Y.S. Tissue-specific changes in heme oxygenase activity and level of nonprotein thiols in C57Bl/6 mice after whole-body gamma-irradiation (2005), Bull. Exp. Biol. Med., 140, 341-344.
[McDaid 2005] McDaid, J.; Yamashita, K.; Chora, A.; Ollinger, R.; Strom, T.B.; Li, X.C.; Bach, F.H.; Soares, M.P. Heme oxygenase-1 modulates the allo-immune response by promoting activation-induced cell death of T cells (2005), FASEB J., 19, 458-480.
[Hirai 2007] Hirai, K.; Sasahira, T.; Ohmori, H.; Fujii, K.; Kuniyasu, H. Inhibition of heme oxygenase-1 by zinc protoporphyrin IX reduces tumor growth of LL/2 lung cancer in C57BL mice (2007), Int. J. Cancer, 120, 500-505.
[Mingone 2008] Mingone, C.J.; Ahmad, M.; Gupte, S.A.; Chow, J.L.; Wolin, M.S. Heme oxygenase-1 induction depletes heme and attenuates pulmonary artery relaxation and guanylate cyclase activation by nitric oxide (2008), Am. J. Physiol. Heart Circ. Physiol., 294, H1244-H1250.
[Pae 2008] Pae, H.O.; Jeong, S.O.; Koo, B.S.; Ha, H.Y.; Lee, K.M.; Chung, H.T. Tranilast, an orally active anti-allergic drug, up-regulates the anti-inflammatory heme oxygenase-1 expression but down-regulates the pro-inflammatory cyclooxygenase-2 and inducible nitric oxide synthase expression in RAW264.7 macrophages (2008), Biochem. Biophys. Res. Commun., 371, 361-365.
[Kim 2008] Kim, K.M.; Pae, H.O.; Zhung, M.; Ha, H.Y.; Ha, Y.A.; Chai, K.Y.; Cheong, Y.K.; Kim, J.M.; Chung, H.T. Involvement of anti-inflammatory heme oxygenase-1 in the inhibitory effect of curcumin on the expression of pro-inflammatory inducible nitric oxide synthase in RAW264.7 macrophages (2008), Biomed. Pharmacother., 62, 630-636.
[Nowis 2008] Nowis, D.; Bugajski, M.; Winiarska, M.; Bil, J.; Szokalska, A.; Salwa, P.; Issat, T.; Was, H.; Jozkowicz, A.; Dulak, J.; Stoklosa, T.; Golab, J. Zinc protoporphyrin IX, a heme oxygenase-1 inhibitor, demonstrates potent antitumor effects but is unable to potentiate antitumor effects of chemotherapeutics in mice (2008), BMC Cancer, 8, 197.
[Kinobe 2008] Kinobe, R.T.; Dercho, R.A.; Nakatsu, K. Inhibitors of the heme oxygenase - carbon monoxide system: on the doorstep of the clinic? (2008), Can. J. Physiol. Pharmacol., 86, 577-599.
[Sawle 2008] Sawle, P.; Moulton, B.E.; Jarzykowska, M.; Green, C.J.; Foresti, R.; Fairlamb, I.J.; Motterlini, R. Structure-activity relationships of methoxychalcones as inducers of heme oxygenase-1 (2008), Chem. Res. Toxicol., 21, 1484-1494.
[Chen-Roetling 2008] Chen-Roetling, J.; Li, Z.; Regan, R.F. Hemoglobin neurotoxicity is attenuated by inhibitors of the protein kinase CK2 independent of heme oxygenase activity (2008), Curr. Neurovasc. Res., 5, 193-198.
[Gong 2008] Gong, Q.; Yin, H.; Fang, M.; Xiang, Y.; Yuan, C.L.; Zheng, G.Y.; Yang, H.; Xiong, P.; Chen, G.; Gong, F.L.; Zheng, F. Heme oxygenase-1 upregulation significantly inhibits TNF-alpha and Hmgb1 releasing and attenuates lipopolysaccharide-induced acute lung injury in mice (2008), Int. Immunopharmacol., 8, 792-798.
[Sass 2008] Sass, G.; Leukel, P.; Schmitz, V.; Raskopf, E.; Ocker, M.; Neureiter, D.; Meissnitzer, M.; Tasika, E.; Tannapfel, A.; Tiegs, G. Inhibition of heme oxygenase 1 expression by small interfering RNA decreases orthotopic tumor growth in livers of mice (2008), Int. J. Cancer, 123, 1269-1277.
[Lin 2007] Lin, Q.; Weis, S.; Yang, G.; Weng, Y.H.; Helston, R.; Rish, K.; Smith, A.; Bordner, J.; Polte, T.; Gaunitz, F.; Dennery, P.A. Heme oxygenase-1 protein localizes to the nucleus and activates transcription factors important in oxidative stress (2007), J. Biol. Chem., 282, 20621-20633.
[Kim 2007b] Kim, B.C.; Jeon, W.K.; Hong, H.Y.; Jeon, K.B.; Hahn, J.H.; Kim, Y.M.; Numazawa, S.; Yosida, T.; Park, E.H.; Lim, C.J. The anti-inflammatory activity of Phellinus linteus (Berk. & M.A. Curt.) is mediated through the PKCdelta/Nrf2/ARE signaling to up-regulation of heme oxygenase-1 (2007), J. Ethnopharmacol., 113, 240-247.
[Mashreghi 2008] Mashreghi, M.F.; Klemz, R.; Knosalla, I.S.; Gerstmayer, B.; Janssen, U.; Buelow, R.; Jozkowicz, A.; Dulak, J.; Volk, H.D.; Kotsch, K. Inhibition of dendritic cell maturation and function is independent of heme oxygenase 1 but requires the activation of STAT3 (2008), J. Immunol., 180, 7919-7930.
[Naidu 2008] Naidu, S.; Wijayanti, N.; Santoso, S.; Kietzmann, T.; Immenschuh, S. An atypical NF-kappaB-regulated pathway mediates phorbol ester-dependent heme oxygenase-1 gene activation in monocytes (2008), J. Immunol., 181, 4113-4123.
[Egea 2007] Egea, J.; Rosa, A.O.; Cuadrado, A.; Garcia, A.G.; Lopez, M.G. Nicotinic receptor activation by epibatidine induces heme oxygenase-1 and protects chromaffin cells against oxidative stress (2007), J. Neurochem., 102, 1842-1852.
[Chen 2007b] Chen, M.; Regan, R.F. Time course of increased heme oxygenase activity and expression after experimental intracerebral hemorrhage: correlation with oxidative injury (2007), J. Neurochem., 103, 2015-2021.
[Chen 2007c] Chen, T.H.; Hsu, Y.T.; Chen, C.H.; Kao, S.H.; Lee, H.M. Tanshinone IIA from Salvia miltiorrhiza induces heme oxygenase-1 expression and inhibits lipopolysaccharide-induced nitric oxide expression in RAW 264.7 cells (2007), Mitochondrion, 7, 101-105.
[Park 2008] Park, C.; Cho, I.H.; Kim, D.; Jo, E.K.; Choi, S.Y.; Oh, S.B.; Park, K.; Kim, J.S.; Lee, S.J. Toll-like receptor 2 contributes to glial cell activation and heme oxygenase-1 expression in traumatic brain injury (2008), Neurosci. Lett., 431, 123-128.
[Mores 2008] Mores, N.; Errico, S.; Pusateri, A.; Barone, E.; Mancuso, C. Heme oxygenase expression and activity in immortalized hypothalamic neurons GT1-7 (2008), Neurosci. Lett., 444, 106-108.
[Li 2008b] Li, X.Y.; Zhang, C.; Wang, S.F.; Ji, Y.L.; Wang, H.; Zhao, L.; Xu, D.X. Maternally administered lipopolysaccharide (LPS) upregulates the expression of heme oxygenase-1 in fetal liver: the role of reactive oxygen species (2008), Toxicol. Lett., 176, 169-177.
[Hsieh 2008] Hsieh, C.H.; Jeng, S.F.; Hsieh, M.W.; Chen, Y.C.; Rau, C.S.; Lu, T.H.; Chen, S.S. Statin-induced heme oxygenase-1 increases NF-kappaB activation and oxygen radical production in cultured neuronal cells exposed to lipopolysaccharide (2008), Toxicol. Sci., 102, 150-159.
[Nakao 2008] Nakao, A.; Kaczorowski, D.J.; Sugimoto, R.; Billiar, T.R.; McCurry, K.R. Application of heme oxygenase-1, carbon monoxide and biliverdin for the prevention of intestinal ischemia/reperfusion injury (2008), J. Clin. Biochem. Nutr., 42, 78-88.
[Hu 2009] Hu, C.M.; Liu, Y.H.; Cheah, K.P.; Li, J.S.; Lam, C.S.; Yu, W.Y.; Choy, C.S. Heme oxygenase-1 mediates the inhibitory actions of brazilin in RAW264.7 macrophages stimulated with lipopolysaccharide (2009), J. Ethnopharmacol., 121, 79-85.
[Chen-Roetling 2009] Chen-Roetling, J.; Li, Z.; Chen, M.; Awe, O.O.; Regan, R.F. Heme oxygenase activity and hemoglobin neurotoxicity are attenuated by inhibitors of the MEK/ERK pathway (2009), Neuropharmacology, 56, 922-928.
[Piantadosi 2011] Piantadosi, C.A.; Withers, C.M.; Bartz, R.R.; Macgarvey, N.C.; Fu, P.; Sweeney, T.E.; Welty-Wolf, K.E.; Suliman, H.B. Heme oxygenase-1 couples activation of mitochondrial biogenesis to anti-inflammatory cytokine expression (2011), J. Biol. Chem., 286, 16374-16385.
[Fei 2012] Fei, D.; Meng, X.; Kang, K.; Nan, C.; Zhao, M.; Pan, S.; Gao, M.; Yang, S.; Zhao, M. Heme oxygenase-1 modulates thrombomodulin and activated protein C levels to attenuate lung injury in cecal ligation and puncture-induced acute lung injury mice (2012), Exp. Lung Res., 38, 173-182.
[Dorresteijn 2015] Dorresteijn, M.J.; Paine, A.; Zilian, E.; Fenten, M.G.; Frenzel, E.; Janciauskiene, S.; Figueiredo, C.; Eiz-Vesper, B.; Blasczyk, R.; Dekker, D.; Pennings, B.; Scharstuhl, A.; Smits, P.; Larmann, J.; Theilmeier, G.; van der Hoeven, J.G.; Wagener, F.A.; Pickkers, P.; Immenschuh, S. Cell-type-specific downregulation of heme oxygenase-1 by lipopolysaccharide via Bach1 in primary human mononuclear cells (2015), Free Radic. Biol. Med., 78, 224-232.
[Biswas 2014] Biswas, C.; Shah, N.; Muthu, M.; La, P.; Fernando, A.P.; Sengupta, S.; Yang, G.; Dennery, P.A. Nuclear heme oxygenase-1 (HO-1) modulates subcellular distribution and activation of Nrf2, impacting metabolic and anti-oxidant defenses (2014), J. Biol. Chem., 289, 26882-26894.
[Akram 2015] Akram, M.; Syed, A.S.; Kim, K.A.; Lee, J.S.; Chang, S.Y.; Kim, C.Y.; Bae, O.N. Heme oxygenase 1-mediated novel anti-inflammatory activities of Salvia plebeia and its active components (2015), J. Ethnopharmacol., 174, 322-330.